EC 7.2.2.14: P-type Mg2+ transporter (BRENDA) (part 2 of 4)

Cofactors:
- ATP; Rattus norvegicus, Escherichia coli, Arabidopsis thaliana, Mus musculus, Salmonella enterica, Mytilus galloprovincialis [Liapi 2008, Datiles 2008, Liapi 2009a, Chen 2009, Liapi 2009b, Candeias 2009, Retamal 2009, Pagliarani 2008]

Metals and ions:
- no or poor inhibition of CorA by Ca2+, Sr2+, Ba2+, Zn2+, Fe2+, and Fe3+; Escherichia coli [Maguire 2006b]
- Ca2+ (activates); Arabidopsis thaliana [Chen 2009]
- Mg2+; Salmonella enterica subsp. enterica serovar Typhimurium, Escherichia coli [Snavely 1988, Snavely 1989, Snavely 1991a, Snavely 1991b, Maguire 1992a, Maguire 1992b, Smith 1993a, Smith 1993b, Tao 1995, Smith 1998a, Tao 1998, Smith 1998b, Moncrief 1998, Smith 1998d, Kucharski 2000]
- Mg2+ (bound between enzyme subunits at a conserved site in the cytoplasmic domain); Thermotoga maritima [Lunin 2006]
- Mg2+ (dependent on. The ATPase activity is abolished in absence of ATP and Mg2+); Triatoma infestans [de Azeredo-Oliveira 2012]
- Mg2+ (the enzyme is activated when the free Mg2+ concentration is reduced below 0.01 mM); Escherichia coli [Subramani 2016]
- Mg2+ a significant part of the selectivity for Mg2+ derives from binding the fully hydrated cation; Salmonella enterica [Moomaw 2010]

Activators (+):
- low Mg2+ concentration, acidic media and the PhoP regulator induce mgtC expression in Salmonella enterica serovar Typhi; Salmonella enterica [Retamal 2009]
- the enzyme activity is not affected by (-)-epigallocatechine gallate; Rattus norvegicus [Devika 2008]
- cardiolipin; Escherichia coli [Subramani 2016]
- cetyltrimethylammonium bromide (i.e. CTAB, Mg2+-ATPase activity of ECF1 is very resistant to inhibition by cetyltrimethylammonium bromide, lower concentrations of cetyltrimethylammonium bromide stimulate Mg2+-ATPase activity of ECF1); Escherichia coli [Datiles 2008]

Inhibitors (-):
- Fe2+ is not inhibitory to transport of Ni2+; Salmonella enterica [Papp 2004]
- no inhibition of CorA by Fe2+ and Fe3+; Salmonella enterica subsp. enterica serovar Typhimurium [Maguire 2006b]
- no inhibition of Mg2+ or Ni2+ uptake by CorA through Fe2+; Salmonella enterica subsp. enterica serovar Typhimurium [Papp-Wallace 2007]
- no inhibition of MgtE by Ba2+; Cytobacillus firmus [Maguire 2006b]
- not inhibited by azide; Escherichia coli [Subramani 2016]
- the enzyme activity is not affected by (-)-epigallocatechine gallate; Rattus norvegicus [Devika 2008]
- ADP-AlF4- (less than 10% residual activity at 1 mM); Escherichia coli [Subramani 2016]
- Al3+ (AtMGT1 and AtMGT10); Arabidopsis sp. [Li 2001]
- Al3+ (inhibits Alr1p and Alr2p; inhibits Alr1p and Alr2p); Saccharomyces cerevisiae [Papp-Wallace 2007]
- AlF4- (less than 10% residual activity at 1 mM); Escherichia coli [Subramani 2016]
- Ca2+; Salmonella enterica subsp. enterica serovar Typhimurium, Escherichia coli [Snavely 1989, Snavely 1991b, Maguire 1992a, Maguire 1992b, Smith 1993a, Tao 1995, Tao 1998, Moncrief 1998, Subramani 2016]
- Ca2+ (inhibition of MgtE); Cytobacillus firmus [Maguire 2006b]
- Ca2+ (weak inhibition of CorA, MgtA, and MgtB); Salmonella enterica subsp. enterica serovar Typhimurium [Maguire 2006b]
- cetyltrimethylammonium bromide (Mg2+-ATPase activity of ECF1 is very resistant to inhibition by cationic detergents melittin and cetyltrimethylammonium bromide, lower concentrations of cetyltrimethylammonium bromide stimulate Mg2+-ATPase activity of ECF1. MgATP protects, overview); Escherichia coli [Datiles 2008]
- Co(III) hexaamines (inhibit Mrs2p and CorA, inhibition of Ni2+ uptake by CorA); Saccharomyces cerevisiae [Papp-Wallace 2007]
- Co2+; Salmonella enterica subsp. enterica serovar Typhimurium, Methanocaldococcus jannaschii, Escherichia coli [Snavely 1989, Snavely 1991b, Maguire 1992a, Maguire 1992b, Smith 1993b, Tao 1998, Moncrief 1998, Smith 1998c, Smith 1998d, Papp-Wallace 2007, Subramani 2016]
- Co2+ (inhibition of MgtA and MgtB); Salmonella enterica subsp. enterica serovar Typhimurium [Maguire 2006b]
- cobalt(III) hexaamine; Pseudomonas putida [Tripathi 2006]
- cobalt(III)-hexaamine; Methanocaldococcus jannaschii, Salmonella enterica subsp. enterica serovar Typhimurium [Kucharski 2000]
- cobalt(III)-hexaammine inhibits Mrs2p channels; Saccharomyces cerevisiae [Schindl 2007]
- cobalt(III)chloropentaamine; Methanocaldococcus jannaschii, Salmonella enterica subsp. enterica serovar Typhimurium [Kucharski 2000]
- cysteine (inhibits the Mg2+-ATPase activity by 15%, in addition with lanthanum by 25%); Rattus norvegicus [Liapi 2009a]
- dimethyl sulfoxide; Rattus norvegicus [Taffet 1992]
- lanthanum (inhibits the Mg2+-ATPase activity by 8%, not reversible but increased by Cys co-administration to 25% inhibition); Rattus norvegicus [Liapi 2009a]
- Mg2+; Salmonella enterica subsp. enterica serovar Typhimurium [Papp-Wallace 2007]
- Mg2+ (competitive inhibition of Ni2+ uptake); Pseudomonas putida [Tripathi 2006]
- Mg2+ (the enzyme is highly sensitive to free magnesium in vitro and is strongly inhibited above 1 mM); Escherichia coli [Subramani 2016]
- MgF42- (about 70% residual activity at 1 mM); Escherichia coli [Subramani 2016]
- Mn2+; Salmonella enterica subsp. enterica serovar Typhimurium, Methanocaldococcus jannaschii, Escherichia coli [Snavely 1989, Snavely 1991b, Smith 1993a, Tao 1998, Smith 1998c, Smith 1998d, Papp-Wallace 2007, Subramani 2016]
- Mn2+ (inhibition of CorA, MgtA, and MgtB, inhibition of CorA is noncompetitive, maximal 35% inhibition of MgtA at over 1 mM); Salmonella enterica subsp. enterica serovar Typhimurium [Maguire 2006b]
- Mn2+ (inhibition of MgtE); Cytobacillus firmus [Maguire 2006b]
- Mn2+ (short term exposure to Mn2+, at 50 mg/kg body weight, inhibits the enzyme by 9%, possibly due to Mg2+ replacement. The effect is increased by addition of cysteine); Rattus norvegicus [Liapi 2008]
- Mn2+ (weak, noncompetitive inhibition); Escherichia coli [Maguire 2006b]
- NaF; Triatoma infestans [de Azeredo-Oliveira 2012]
- Ni2+; Salmonella enterica subsp. enterica serovar Typhimurium, Methanocaldococcus jannaschii [Snavely 1989, Snavely 1991b, Maguire 1992b, Tao 1995, Tao 1998, Smith 1998b, Moncrief 1998, Smith 1998c, Smith 1998d, Papp-Wallace 2007]
- Ni2+ (non-competitive inhibitor); Escherichia coli [Subramani 2016]
- Ni2+ (slight inhibition of MgtE); Cytobacillus firmus [Maguire 2006b]
- oligomycin (partly inhibited by oligomycin); Triatoma infestans [de Azeredo-Oliveira 2012]
- ruthenium (III) hexaamines (inhibit Mrs2p and CorA, inhibition of Ni2+ uptake by CorA); Saccharomyces cerevisiae [Papp-Wallace 2007]
- ruthenium(II)-hexaamine; Methanocaldococcus jannaschii, Salmonella enterica subsp. enterica serovar Typhimurium [Kucharski 2000]
- ruthenium(III)-hexaamine; Methanocaldococcus jannaschii, Salmonella enterica subsp. enterica serovar Typhimurium [Kucharski 2000]
- ruthenium(III)chloropentaamine; Methanocaldococcus jannaschii, Salmonella enterica subsp. enterica serovar Typhimurium [Kucharski 2000]
- Sr2+ (inhibition of MgtE); Cytobacillus firmus [Maguire 2006b]
- strictosamide (the main glycoalkaloid of Sarcocephalus latifolius leaves and roots, isolated from an ethanolic extract, used as medicinal plant in folk medicine, inhibits the enzyme in vitro and in vivo in kidney, but not in brain, by 45% at 2 mg/ml); Mus musculus [Candeias 2009]
- thapsigargin; Rattus norvegicus [Taffet 1992]
- tributyltin (TBT, one of the most toxic lipophilic aquatic pollutants. Maximal inhibition of 82% in the gills and 74% in the mantle at 0.00062 mM TBT, non-cooperative inhibition kinetics and a non-competitive mechanism with respect to ATP substrate, via formation of a TBT-Mg-ATPase complex, apparently more stable in the gills than in the mantle); Mytilus galloprovincialis [Pagliarani 2008]
- vanadate (about 25% residual activity at 1 mM); Escherichia coli [Subramani 2016]
- Zn2+; Salmonella enterica subsp. enterica serovar Typhimurium, Escherichia coli [Tao 1995, Subramani 2016]
- Zn2+ (competitive inhibition of Ni2+ uptake); Pseudomonas putida [Tripathi 2006]
- Zn2+ (inhibition of MgtA); Salmonella enterica subsp. enterica serovar Typhimurium [Maguire 2006b]
- Zn2+ (inhibition of MgtE); Cytobacillus firmus [Maguire 2006b]

Ki:
- inhibition kinetics, the inhibition by tributyltin follows a noncooperative kinetics in both tissues, gill and mantle; Mytilus galloprovincialis [Pagliarani 2008]
- 0.007 mM for Zn2+ (pH 7.4, 37°C, MgtA); Salmonella enterica subsp. enterica serovar Typhimurium [Maguire 2006b]
- 0.008 mM for Co2+ (pH 7.4, 37°C, MgtB); Salmonella enterica subsp. enterica serovar Typhimurium [Maguire 2006b]
- 0.02 mM for Zn2+ (pH 7.4, 37°C, MgtE); Cytobacillus firmus [Maguire 2006b]
- 0.03 mM for Mn2+ (pH 7.4, 37°C, CorA); Salmonella enterica subsp. enterica serovar Typhimurium [Maguire 2006b]
- 0.04 mM for Co2+ (pH 7.4, 37°C, MgtA); Salmonella enterica subsp. enterica serovar Typhimurium [Maguire 2006b]
- 0.04 mM for Mn2+ (pH 7.4, 37°C, MgtB); Salmonella enterica subsp. enterica serovar Typhimurium [Maguire 2006b]
- 0.05 mM for Ca2+ (pH 7.4, 37°C, MgtE); Cytobacillus firmus [Maguire 2006b]
- 0.07 mM for Mn2+ (pH 7.4, 37°C, MgtE); Cytobacillus firmus [Maguire 2006b]
- 0.08 mM for Sr2+ (pH 7.4, 37°C, MgtE); Cytobacillus firmus [Maguire 2006b]
- 0.12-0.13 mM for tributyltin (pH 9.0, 30°C, mantle enzyme); Mytilus galloprovincialis [Pagliarani 2008]
- 0.13-0.17 mM for tributyltin (pH 9.0, 30°C, gill enzymem); Mytilus galloprovincialis [Pagliarani 2008]
- 0.2 mM for Ni2+ (pH 7.4, 37°C, MgtE, above); Cytobacillus firmus [Maguire 2006b]
- 0.3 mM for Ca2+ (pH 7.4, 37°C, MgtA); Salmonella enterica subsp. enterica serovar Typhimurium [Maguire 2006b]
- 30 mM for Ca2+ (pH 7.4, 37°C, MgtB); Salmonella enterica subsp. enterica serovar Typhimurium [Maguire 2006b]
- 5 mM for Ca2+ (pH 7.4, 37°C, CorA); Salmonella enterica subsp. enterica serovar Typhimurium [Maguire 2006b]

IC50:
- 0.005 mM for Zn2+ (at pH 7.0 and 37°C); Escherichia coli [Subramani 2016]
- 0.01-0.015 mM for cetyltrimethylammonium bromide (pH 8.0, 37°C, inhibitory epsilon subunit, CF1-epsilon); Escherichia coli [Datiles 2008]
- 0.025 mM for cetyltrimethylammonium bromide (pH 8.0, 37°C, ECF1); Escherichia coli [Datiles 2008]
- 0.037 mM for Co2+ (at pH 7.0 and 37°C); Escherichia coli [Subramani 2016]
- 0.1 mM for Ni2+ (at pH 7.0 and 37°C); Escherichia coli [Subramani 2016]
- 0.5 mM for Ca2+ (at pH 7.0 and 37°C); Escherichia coli [Subramani 2016]
- 1 mM for Mn2+ (at pH 7.0 and 37°C); Escherichia coli [Subramani 2016]

KM:
- Mg2+ uptake kinetics for CorA; Salmonella enterica subsp. enterica serovar Typhimurium [Maguire 2006b]
- kinetics; Mytilus galloprovincialis [Pagliarani 2008]
- 0.002 mM for Ni2+ (pH 7.4, 37°C, MgtB); Salmonella enterica subsp. enterica serovar Typhimurium [Maguire 2006b]
- 0.005 mM for Ni2+ (pH 7.4, 37°C, MgtA); Salmonella enterica subsp. enterica serovar Typhimurium [Maguire 2006b]
- 0.006 mM for Mg2+; Salmonella enterica subsp. enterica serovar Typhimurium [Maguire 1992a]
- 0.006 mM for Mg2+ (MgtB); Salmonella enterica subsp. enterica serovar Typhimurium [Maguire 1992b]
- 0.006 mM for Mg2+ (pH 7.4, 37°C, MgtB); Salmonella enterica subsp. enterica serovar Typhimurium [Maguire 2006b]
- 0.01 mM for Mg2+[side 1] (with 3 or 6 mM ATP, at pH 7.0 and 37°C); Escherichia coli [Subramani 2016]
- 0.01-0.015 mM for Mg2+ (pH 7.4, 37°C, CorA); Salmonella enterica subsp. enterica serovar Typhimurium [Maguire 2006b]
- 0.015 mM for Mg2+ (20°C); Salmonella enterica subsp. enterica serovar Typhimurium, Escherichia coli [Papp-Wallace 2007]
- 0.015 mM for Mg2+[side 1] (with 1 mM ATP, at pH 7.0 and 37°C); Escherichia coli [Subramani 2016]
- 0.02-0.03 mM for Co2+ (pH 7.4, 37°C, CorA); Salmonella enterica subsp. enterica serovar Typhimurium [Maguire 2006b]
- 0.029 mM for Mg2+ (MgtA); Salmonella enterica subsp. enterica serovar Typhimurium [Maguire 1992b]
- 0.03 mM for Mg2+; Salmonella enterica subsp. enterica serovar Typhimurium [Snavely 1989]
- 0.03 mM for Mg2+ (pH 7.4, 37°C, MgtA); Salmonella enterica subsp. enterica serovar Typhimurium [Maguire 2006b]
- 0.04 mM for Co2+ (pH 7.4, 37°C, CorA); Escherichia coli [Maguire 2006b]
- 0.05 mM for Mg2+ (pH 7.4, 37°C, MgtE); Cytobacillus firmus [Maguire 2006b]
- 0.08 mM for Co2+ (pH 7.4, 37°C, MgtE); Cytobacillus firmus [Maguire 2006b]
- 0.2 mM for Ni2+ (pH 7.4, 37°C, CorA); Salmonella enterica subsp. enterica serovar Typhimurium [Maguire 2006b]
- 0.237 mM for Ni2+; Salmonella enterica subsp. enterica serovar Typhimurium [Snavely 1991b]
- 0.4 mM for Ni2+ (pH 7.4, 37°C, CorA); Escherichia coli [Maguire 2006b]
- 1.5 mM for ATP (pH 9.0, 30°C, gill enzyme); Mytilus galloprovincialis [Pagliarani 2008]
- 2.8 mM for ATP (pH 9.0, 30°C, mantle enzyme); Mytilus galloprovincialis [Pagliarani 2008]

kcat:
- 22 s-1 for Mg2+[side 1] (with 3 or 6 mM ATP, at pH 7.0 and 37°C); Escherichia coli [Subramani 2016]
- 23 s-1 for Mg2+[side 1] (with 1 mM ATP, at pH 7.0 and 37°C); Escherichia coli [Subramani 2016]

Specific activity:
- determination of membrane potential of wild-type and transformed HEK-293 cell mitochondria, overview; Homo sapiens [Piskacek 2009]
- 0.0000001 µmol/min/mg (enzyme activity in kidney tissue); Mus musculus [Candeias 2009]
- 0.00000013 µmol/min/mg (enzyme activity in brain tissue); Mus musculus [Candeias 2009]
- 0.09 µmol/min/mg (brain Mg2+-ATPase in presence of Cys and lanthanum); Rattus norvegicus [Liapi 2009a]
- 0.119 µmol/min/mg (brain Mg2+-ATPase activity); Rattus norvegicus [Liapi 2008]
- 0.121 µmol/min/mg (brain Mg2+-ATPase); Rattus norvegicus [Liapi 2009a]
- 0.25 µmol/min/mg (gill enzyme); Mytilus galloprovincialis [Pagliarani 2008]
- 0.5 µmol/min/mg (mantle enzyme); Mytilus galloprovincialis [Pagliarani 2008]

Function:
- metabolism (the enzyme acts as a sensor as well as a transporter of Mg2+); Escherichia coli [Subramani 2016]
- physiological function (inactivation of magnesium transporter MgtB leads to a reduced growth relative to the wild-type, even in media supplemented with 1 mM Mg2+. MgtB mutants survive equally as well as the respective parent strain within macrophages, although they are more sensitive to killing in the Galleria model of infection. MgtB is required for macrophage invasion in Yersinia pestis. Yersinia MgtB deletion mutants are more highly attenuated than the equivalent Yersinia PhoP two-component regulatory system deletion mutants in mouse models of infection); Yersinia pestis [Ford 2014]
- physiological function (inactivation of magnesium transporter MgtB leads to a reduced growth relative to the wild-type, even in media supplemented with 1 mM Mg2+. MgtB mutants survive equally as well as the respective parent strain within macrophages, although they are more sensitive to killing in the Galleria model of infection. Yersinia MgtB deletion mutants are more highly attenuated than the equivalent Yersinia PhoP two-component regulatory system deletion mutants in mouse models of infection); Yersinia pseudotuberculosis [Ford 2014]
- physiological function (magnesium transporter MgtE inhibits type III secretion system gene expression by stimulating rsmYZ transcription. The translation of the transcriptional activator ExsA is repressed by expression of the enzyme); Pseudomonas aeruginosa [Chakravarty 2017]
- physiological function (overexpression of Bacillus subtilis MgtE is able to rescue the growth of DT40 B-cells lacking lacking the ion-channel kinase transient receptor potential cation channel, TRPM7. There is no detectable current development in TRPM7-deficient cells expressing MgtE. In DT40 B-cells, MgtE expression is strongly downregulated at high magnesium concentrations. The N-terminal cytoplasmic domain of MgtE is required for normal MgtE channel function); Bacillus subtilis [Sahni 2012]
- physiological function (overexpression of MagT1 in Transient Receptor Potential Melastatin 7 (TRPM7)-deficient cells augments their capacity to uptake Mg2+, and improves their growth behavior in the absence of excess Mg2+); Gallus gallus [Deason-Towne 2011]
- physiological function (silencing of MGT6 in transgenic plants by RNA interference results in growth retardation under the low-Mg2+ condition. RNAi plants contain lower levels of Mg2+ compared with wild-type plants under low Mg2+ but not under Mg2+-sufficient conditions. MGT6 plays a key role in Mg2+ uptake by roots under Mg2+ limitation); Arabidopsis thaliana [Mao 2014]
- physiological function (the MgtA protein mediates Mg2+ uptake from the periplasm into the cytoplasm); Salmonella enterica [Cromie 2010]

Expression:
- down-regulated (inactivation of elongation factor P derepresses transcription of the mgtCBR operon and decreases MgtB protein levels); Salmonella enterica [Choi 2017]
- down-regulated (mRNA and protein expressions in the lesioned striatum are lower in the 6-hydroxydopamine-lesioned rats than in the controls at both 7 and 14 days post-lesion induction); Rattus norvegicus [Lin 2018]
- down-regulated (overexpression of the Mg2+ transporter CorA decreases mgtA transcription); Salmonella enterica [Cromie 2010]
- down-regulated (the MgtR peptide limits levels of the MgtA protein at low Mg2+ concentrations); Salmonella enterica [Choi 2012]
- up-regulated (Salmonella expresses the MgtA transporter only in Mg2+-depleted conditions. MgtA expression increases in a Salmonella strain lacking MgtR. The MgtR peptide is necessary for the MgtA protein to be induced at the normal timing upon Mg2+ starvation); Salmonella enterica [Choi 2012]
- up-regulated (expression is highly induced in the roots during Mg2+ deficiency´); Arabidopsis thaliana [Mao 2014]
- up-regulated (gene expression of the Mg2+ selective transporter MagT1 is upregulated in TRPM7-deficient cells. The enzyme level is elevated when cells are cultured in Mg2+ free medium for 24 h); Gallus gallus [Deason-Towne 2011]
- up-regulated (in the unlesioned striatum, the levels of enzyme mRNA show an increasing trend after treatment with MgSO4 for 14 days); Rattus norvegicus [Lin 2018]
- up-regulated (there is little mgtA transcription when strain YS802 is grown in media with more than 0.05 mM Mg2+, some transcription in 0.05 mM Mg2+, and maximum levels in 0.01 mM Mg2+); Salmonella enterica [Cromie 2010]

Localisation:
- membrane; Salmonella enterica subsp. enterica serovar Typhimurium, Escherichia coli, Arabidopsis thaliana, Mycobacterium tuberculosis, Aeromonas hydrophila, Cytobacillus firmus, Providencia stuartii, Methanosarcina sp., Thermotoga maritima, Methanothermobacter sp., Methanocaldococcus jannaschii, Rattus norvegicus [Maguire 2006b, Payandeh 2008, Liapi 2009a, Chen 2009, Liapi 2009b, Devika 2008, Mujkosova 2008, Subramani 2016]
- membrane (basolateral localization of both endogenous and ectopically expressed transporter CNNM4. Single knockdown of my1B, a cargo-recognition subunit of AP-1B, does not affect basolateral localization, but simultaneous knockdown of the my1A subunit of AP-1A abrogates localization); Homo sapiens [Hirata 2014]
- membrane (inner mitochondrial membrane); Saccharomyces cerevisiae [Sponder 2010]
- membrane (the CorA monomer has a C-terminal membrane domain containing two transmembrane segments); Thermotoga maritima [Maguire 2006a]
- membrane (the transmembrane helices are connected by 5 loops, structure, overview); Thermus thermophilus [Hattori 2007]
- mitochondrial inner membrane (Mrs2p); Saccharomyces cerevisiae [Papp-Wallace 2007]
- mitochondrial inner membrane (Mrs2p contains two adjacent transmembrane domains near the C terminus of Mrs2p one of which ends with a F/Y-G-M-N motif); Saccharomyces cerevisiae [Weghuber 2006]
- mitochondrial membrane (Mrs2 is the major transport protein for Mg2+ uptake into mitochondria); Homo sapiens [Piskacek 2009]
- mitochondrion; Saccharomyces cerevisiae, Mytilus galloprovincialis [Schindl 2007, Pagliarani 2008]
- mitochondrion (seasonal variations in Mg2+-ATPase activity of rat heart mitochondria); Rattus norvegicus [Mujkosova 2008]
- nuclear membrane; Triatoma infestans, Panstrongylus megistus [Anhe 2017]
- nucleus; Triatoma infestans, Panstrongylus megistus [Anhe 2017]
- plasma membrane; Arabidopsis thaliana [Mao 2014]
- plasma membrane (Alr1p); Saccharomyces cerevisiae [Papp-Wallace 2007]
- plasma membrane (Alr2p); Saccharomyces cerevisiae [Papp-Wallace 2007]
- plasma membrane (AtMGT1); Arabidopsis sp. [Li 2001]
- plasma membrane (both N-terminus and C-terminus of Alr1p and Alr2p are exposed to the inner side of the plasma membrane); Saccharomyces cerevisiae [Wachek 2006]

References:
[Snavely 1988] Snavely, M.D.; Florer, J.B.; Miller, C.G.; Maguire, M.E. Magnesium transport in Salmonella typhimurium: Expression of cloned genes for three distinct Mg2+ transport systems (1988), J. Bacteriol., 171, 4752-4760.
[Snavely 1989] Snavely, M.D.; Florer, J.B.; Miller, C.G.; Maguire, M.E. Magnesium transport in Salmonella typhimurium: 28Mg2+ transport by the CorA, MgtA, and MgtB systems (1989), J. Bacteriol., 171, 4761-4766.
[Snavely 1991a] Snavely, M.D.; Miller, C.G.; Maguire, M.E. The mgtB Mg2+ transport locus of Salmonella typhimurium encodes a P-type ATPase (1991), J. Biol. Chem., 266, 815-823.
[Snavely 1991b] Snavely, M.D.; Gravina, S.A.; Cheung, T.T.; Miller, C.G. Magnesium transport in Salmonella typhimurium (1991), J. Biol. Chem., 266, 824-829.
[Taffet 1992] Taffet, G.E.; Tate, C.A. The MgATPase activity of rat cardiac sarcoplasmic reticulum is a function of the calcium ATPase protein (1992), Arch. Biochem. Biophys., 299, 287-294.
[Maguire 1992a] Maguire, M.E.; Snavely, M.D.; Leizman, J.B.; Gura, S.; Bagga, D.; Tao, T.; Smith, D.L. Mg2+ transporting P-type ATPases of Salmonella typhimurium (1992), Ann. N. Y. Acad. Sci., 671, 244-255.
[Maguire 1992b] Maguire, M.E. MgtA and MgtB: Prokaryotic P-type ATPases that mediate Mg2+ influx (1992), J. Bioenerg. Biomembr., 24, 319-328.
[Smith 1993a] Smith, D.L.; Tao, T.; Maguire, M.E. Membrane topology of a P-type ATPase. The MgtB magnesium transport protein of Salmonella typhimurium (1993), J. Biol. Chem., 268, 22469-22479.
[Smith 1993b] Smith, R.L.; Banks, J.L.; Snavely, M.D.; Maguire, M.E. Sequence and topology of the CorA magnesium transport systems of Salmonella typhimurium and Escherichia coli (1993), J. Biol. Chem., 268, 14071-14080.
[Tao 1995] Tao, T.; Snavely, M.D.; Farr, S.G.; Maguire, M.E. Magnesium transport in Salmonella typhimurium: mgtA encodes a P-type ATPase and is regulated by Mg2+ in a manner similar to that of the mgtB P-type ATPase (1995), J. Bacteriol., 177, 2654-2662.
[Smith 1998a] Smith, R.L.; Szegedy, M.A.; Kucharski, L.M.; Walker, C.; Wiet, R.M.; Redpath, A.; Kaczmarek, M.T.; Maguire, M.E. The CorA Mg2+ transport protein of Salmonella typhimurium. Mutagenesis of conserved residues in the third membrane domain identifies a Mg2+ pore (1998), J. Biol. Chem., 273, 28663-28669.
[Tao 1998] Tao, T.; Grulich, P.F.; Kucharski, L.M.; Smith, R.L.; Maguire, M.E. Magnesium transport in Salmonella typhimurium: biphasic magnesium and time dependence of the transcription of the mgtA and mgtCB loci (1998), Microbiology, 144, 655-664.
[Smith 1998b] Smith, R.L.; Kaczmarek, M.T.; Kucharski, L.M.; Maguire, M.E. Magnesium transport in Salmonella typhimurium: regulation of mgtA and mgtCB during invasion of epithelial and macrophage cells (1998), Microbiology, 144, 1835-1843.
[Moncrief 1998] Moncrief, M.B.C.; Maguire, M.E. Magnesium and the role of mgtC in growth of Salmonella typhimurium (1998), Infect. Immun., 66, 3802-3809.
[Smith 1998c] Smith, R.L.; Gottlieb, E.; Kucharski, L.M.; Maguire, M.E. Functional similarity between archaeal and bacterial CorA magnesium transporters (1998), J. Bacteriol., 180, 2788-2791.
[Smith 1998d] Smith, R.L.; Maguire, M.E. Microbial magnesium transport: unusual transporters searching for identity (1998), Mol. Microbiol., 28, 217-226.
[Kucharski 2000] Kucharski, L.M.; Lubbe, W.J.; Maguire, M.E. Cation hexaammines are selective and potent inhibitors of the CorA magnesium transport system (2000), J. Biol. Chem., 275, 16767-16773.
[Li 2001] Li, L.; Tutone, A.F.; Drummond R.S.M.; Gardner R.C.; Luan S. A novel family of magnesium transport genes in Arabidopsis (2001), Plant Cell, 13, 2761-2775.
[Wachek 2006] Wachek, M.; Aichinger, M.C.; Stadler, J.A.; Schweyen, R.J.; Graschopf, A. Oligomerization of the Mg2+-transport proteins Alr1p and Alr2p in yeast plasma membrane (2006), FEBS J., 273, 4236-4249.
[Papp 2004] Papp, K.M.; Maguire, M.E. The CorA Mg2+ transporter does not transport Fe2+ (2004), J. Bacteriol., 186, 7653-7658.
[Lunin 2006] Lunin, V.V.; Dobrovetsky, E.; Khutoreskaya, G.; Zhang, R.; Joachimiak, A.; Doyle, D.A.; Bochkarev, A.; Maguire, M.E.; Edwards, A.M.; Koth, C.M. Crystal structure of the CorA Mg2+ transporter (2006), Nature, 440, 833-837.
[Schindl 2007] Schindl, R.; Weghuber, J.; Romanin, C.; Schweyen, R.J. Mrs2p forms a high conductance Mg2+ selective channel in mitochondria (2007), Biophys. J., 93, 3872-3883.
[Maguire 2006a] Maguire, M.E. The structure of CorA: a Mg(2+)-selective channel (2006), Curr. Opin. Struct. Biol., 16, 432-438.
[Weghuber 2006] Weghuber, J.;Dieterich, F.; Froschauer, E.M.; Svidova, S.; Schweyen, R.J. Mutational analysis of functional domains in Mrs2p, the mitochondrial Mg2+ channel protein of Saccharomyces cerevisiae (2006), FEBS J., 273, 1198-1209.
[Maguire 2006b] Maguire, M.E. Magnesium transporters: properties, regulation and structure (2006), Front. Biosci., 11, 3149-3163.
[Payandeh 2008] Payandeh, J.; Li, C.; Ramjeesingh, M.; Poduch, E.; Bear, C.E.; Pai, E.F. Probing structure-function relationships and gating mechanisms in the CorA Mg2+ transport system (2008), J. Biol. Chem., 283, 11721-11733.
[Tripathi 2006] Tripathi, V.N.; Srivastava, S. Ni2+-uptake in Pseudomonas putida strain S4: a possible role of Mg2+-uptake pump (2006), J. Biosci., 31, 61-67.
[Papp-Wallace 2007] Papp-Wallace, K.M.; Maguire, M.E. Bacterial homologs of eukaryotic membrane proteins: the 2-TM-GxN family of Mg2+ transporters (Review) (2007), Mol. Membr. Biol., 24, 351-356.
[Hattori 2007] Hattori, M.; Tanaka, Y.; Fukai, S.; Ishitani, R.; Nureki, O. Crystal structure of the MgtE Mg2+ transporter (2007), Nature, 448, 1072-1075.
[Liapi 2008] Liapi, C.; Zarros, A.; Galanopoulou, P.; Theocharis, S.; Skandali, N.; Al-Humadi, H.; Anifantaki, F.; Gkrouzman, E.; Mellios, Z.; Tsakiris, S. Effects of short-term exposure to manganese on the adult rat brain antioxidant status and the activities of acetylcholinesterase, (Na,K)-ATPase and Mg-ATPase: modulation by L-cysteine (2008), Basic Clin. Pharmacol. Toxicol., 103, 171-175.
[Datiles 2008] Datiles, M.J.; Johnson, E.A.; McCarty, R.E. Inhibition of the ATPase activity of the catalytic portion of ATP synthases by cationic amphiphiles (2008), Biochim. Biophys. Acta, 1777, 362-368.
[Liapi 2009a] Liapi, C.; Zarros, A.; Theocharis, S.; Al-Humadi, H.; Anifantaki, F.; Gkrouzman, E.; Mellios, Z.; Skandali, N.; Tsakiris, S. The neuroprotective role of L-cysteine towards the effects of short-term exposure to lanthanum on the adult rat brain antioxidant status and the activities of acetylcholinesterase, (Na+,K+)- and Mg2+-ATPase (2009), Biometals, 22, 329-335.
[Chen 2009] Chen, J.; Li, L.G.; Liu, Z.H.; Yuan, Y.J.; Guo, L.L.; Mao, D.D.; Tian, L.F.; Chen, L.B.; Luan, S.; Li, D.P. Magnesium transporter AtMGT9 is essential for pollen development in Arabidopsis (2009), Cell Res., 19, 887-898.
[Liapi 2009b] Liapi, C.; Kyriakaki, A.; Zarros, A.; Al-Humadi, H.; Stolakis, V.; Gkrouzman, E.; Anifantaki, F.; Skandali, N.; Margaritis, M.; Tsakiris, S. Effects of adult-onset choline deprivation on the activities of acetylcholinesterase, (Na+,K+)- and Mg2+-ATPase in crucial rat brain regions (2009), Food Chem. Toxicol., 47, 82-85.
[Piskacek 2009] Piskacek, M.; Zotova, L.; Zsurka, G.; Schweyen, R.J. Conditional knock-down of hMRS2 results in loss of mitochondrial Mg2+ uptake and cell death (2009), J. Cell. Mol. Med., 13, 693-700.
[Candeias 2009] Candeias, M.F.; Abreu, P.; Pereira, A.; Cruz-Morais, J. Effects of strictosamide on mouse brain and kidney Na+, K+-ATPase and Mg2+-ATPase activities (2009), J. Ethnopharmacol., 121, 117-122.
[Devika 2008] Devika, P.T.; Mainzen Prince, P.S. (-)-Epigallocatechin gallate (EGCG) prevents isoprenaline-induced cardiac marker enzymes and membrane-bound ATPases (2008), J. Pharm. Pharmacol., 60, 125-133.
[Mujkosova 2008] Mujkosova, J.; Ferko, M.; Humenik, P.; Waczulikova, I.; Ziegelhoffer, A. Seasonal variations in properties of healthy and diabetic rat heart mitochondria: Mg2+-ATPase activity, content of conjugated dienes and membrane fluidity (2008), Physiol. Res., 57 Suppl 2, S75-S82.
[Retamal 2009] Retamal, P.; Castillo-Ruiz, M.; Mora, G.C. Characterization of MgtC, a virulence factor of Salmonella enterica Serovar Typhi (2009), PLoS ONE, 4, e5551.
[Pagliarani 2008] Pagliarani, A.; Bandiera, P.; Ventrella, V.; Trombetti, F.; Pirini, M.; Nesci, S.; Borgatti, A.R. Tributyltin (TBT) inhibition of oligomycin-sensitive Mg-ATPase activity in mussel mitochondria (2008), Toxicol. in Vitro, 22, 827-836.
[Choi 2012] Choi, E.; Lee, K.Y.; Shin, D. The MgtR regulatory peptide negatively controls expression of the MgtA Mg2+ transporter in Salmonella enterica serovar Typhimurium (2012), Biochem. Biophys. Res. Commun., 417, 318-323.
[Moomaw 2010] Moomaw, A.S.; Maguire, M.E. Cation selectivity by the CorA Mg2+ channel requires a fully hydrated cation (2010), Biochemistry, 49, 5998-6008.
[Sponder 2010] Sponder, G.; Svidova, S.; Schindl, R.; Wieser, S.; Schweyen, R.J.; Romanin, C.; Froschauer, E.M.; Weghuber, J. Lpe10p modulates the activity of the Mrs2p-based yeast mitochondrial Mg2+ channel (2010), FEBS J., 277, 3514-3525.
[Deason-Towne 2011] Deason-Towne, F.; Perraud, A.L.; Schmitz, C. The Mg2+ transporter MagT1 partially rescues cell growth and Mg2+ uptake in cells lacking the channel-kinase TRPM7 (2011), FEBS Lett., 585, 2275-2278.
[Cromie 2010] Cromie, M.; Groisman, E. Promoter and riboswitch control of the Mg2+ transporter MgtA from Salmonella enterica (2010), J. Bacteriol., 192, 604-607.
[de Azeredo-Oliveira 2012] de Azeredo-Oliveira, M.T.; da Silva, T.L.; Mello, M.L. Mg2+-dependent ATPase activity in Malpighian tubules of Triatoma infestans Klug (2012), Micron, 43, 298-304.
[Hirata 2014] Hirata, Y.; Funato, Y.; Miki, H. Basolateral sorting of the Mg2+ transporter CNNM4 requires interaction with AP-1A and AP-1B (2014), Biochem. Biophys. Res. Commun., 455, 184-189.
[Ford 2014] Ford, D.C.; Joshua, G.W.; Wren, B.W.; Oyston, P.C. The importance of the magnesium transporter MgtB for virulence of Yersinia pseudotuberculosis and Yersinia pestis (2014), Microbiology, 160, 2710-2717.
[Mao 2014] Mao, D.; Chen, J.; Tian, L.; Liu, Z.; Yang, L.; Tang, R.; Li, J.; Lu, C.; Yang, Y.; Shi, J.; Chen, L.; Li, D.; Luan, S. Arabidopsis transporter MGT6 mediates magnesium uptake and is required for growth under magnesium limitation (2014), Plant Cell, 26, 2234-2248.
[Sahni 2012] Sahni, J.; Song, Y.; Scharenberg, A.M. The B. subtilis MgtE magnesium transporter can functionally compensate TRPM7-deficiency in vertebrate B-cells (2012), PLoS ONE, 7, e44452.
[Lin 2018] Lin, L.; Yan, M.; Wu, B.; Lin, R.; Zheng, Z. Expression of magnesium transporter SLC41A1 in the striatum of 6-hydroxydopamine-induced parkinsonian rats (2018), Brain Res. Bull., 142, 338-343 .
[Subramani 2016] Subramani, S.; Perdreau-Dahl, H.; Morth, J.P. The magnesium transporter A is activated by cardiolipin and is highly sensitive to free magnesium in vitro (2016), eLife, 5, e11407 .
[Anhe 2017] Anhe, A.; Azeredo-Oliveira, M. Mg2+-dependent ATPase activity in triatomine salivary glands (Heteroptera, Triatominae) (2017), Iheringia Ser. Zool., 107, e2017031.
[Chakravarty 2017] Chakravarty, S.; Melton, C.N.; Bailin, A.; Yahr, T.L.; Anderson, G.G. Pseudomonas aeruginosa magnesium transporter MgtE inhibits type III secretion system gene expression by stimulating rsmYZ transcription (2017), J. Bacteriol., 199, e00268 .
[Choi 2017] Choi, E.; Choi, S.; Nam, D.; Park, S.; Han, Y.; Lee, J.S.; Lee, E.J. Elongation factor P restricts Salmonellas growth by controlling translation of a Mg2+ transporter gene during infection (2017), Sci. Rep., 7, 42098 .